NUP188 (SGD:S000004571)
Organism: Saccharomyces cerevisiae S288C
Type: Gene Ontology causal activity model

Annotated activities:
- NUP188 acts in mRNA export from nucleus in response to heat stress [mutant phenotype: PMID 18258809]
- NUP188 acts in nuclear pore organization [mutant phenotype: PMID 8682855]
- NUP188 acts in protein import into nucleus [genetic interaction: PMID 16361228]
- NUP188 has structural constituent of nuclear pore [genetic interaction: PMID 16361228]
Other statements:
- NUP188 (part of nuclear pore inner ring) [direct assay: PMID 18046406]
- NUP188 (part of nuclear pore) [direct assay: PMID 10684247]